Organism: not recorded

Reactions catalysed
S-Methylmalonyl-CoA => R-Methylmalonyl-CoA

Enzyme or complex: Methylmalonyl-CoA epimerase, mitochondrial (Methylmalonyl CoA epimerase, Mcee, UniProt D4A197)